# Taurine and hypotaurine metabolism - Homo sapiens (human)
KEGG pathway hsa00430
Organism: Homo sapiens (human) (Eukaryotes > Animals > Mammals > Primates)
Class: Metabolism > Metabolism of other amino acids

## Reactions
- L-Cysteine => 3-Sulfino-L-alanine. L-Cysteine + Oxygen <=> 3-Sulfino-L-alanine (R00893, EC 1.13.11.20). Catalysed by cysteine dioxygenase: CDO1 (1036).
- L-Cysteate => Taurine. L-Cysteate <=> Taurine + CO2 (R01682, EC 4.1.1.15, 4.1.1.29). Catalysed by glutamate decarboxylase: GAD1 (2571), GAD2 (2572); sulfinoalanine decarboxylase / aspartate 1-decarboxylase: GADL1 (339896), CSAD (51380).
- Taurine => 5-L-Glutamyl-taurine. (5-L-Glutamyl)-peptide + Taurine <=> Peptide + 5-L-Glutamyl-taurine (R01687, EC 2.3.2.2). Catalysed by gamma-glutamyltranspeptidase / glutathione hydrolase: GGT6 (124975), GGT1 (2678), GGT7 (2686), GGT5 (2687); gamma-glutamyltranspeptidase / glutathione hydrolase / leukotriene-C4 hydrolase: GGT2 (102724197), GGT1 (2678), GGT5 (2687).
- Taurine => Taurocholate. Choloyl-CoA + Taurine <=> CoA + Taurocholate (R03720, EC 2.3.1.65). Catalysed by bile acid-CoA:amino acid N-acyltransferase: BAAT (570).
- 3-Sulfino-L-alanine => Hypotaurine. 3-Sulfino-L-alanine <=> Hypotaurine + CO2 (R02466, EC 4.1.1.15, 4.1.1.29). Catalysed by glutamate decarboxylase: GAD1, GAD2; sulfinoalanine decarboxylase / aspartate 1-decarboxylase: GADL1, CSAD.
- Hypotaurine => Taurine. Hypotaurine + NADPH + H+ + Oxygen <=> Taurine + NADP+ + H2O (R12959, EC 1.8.1.-). Catalysed by dimethylaniline monooxygenase (N-oxide forming) / hypotaurine monooxygenase: FMO1 (2326), FMO2 (2327), FMO3 (2328), FMO4 (2329), FMO5 (2330).
- Cysteamine => Hypotaurine. Cysteamine + Oxygen <=> Hypotaurine (R02467, EC 1.13.11.19). Catalysed by cysteamine dioxygenase: ADO (84890).

## Compounds on the reference map, across all species
Pyruvate; Acetyl-CoA; L-Glutamate; 2-Oxoglutarate; Acetate; L-Alanine; Acetaldehyde; Sulfite; L-Cysteine; Acetyl phosphate; Taurine; L-Cysteate; Hypotaurine; Sulfoacetaldehyde; 3-Sulfino-L-alanine; Cysteamine; Taurocyamine; N-Phosphotaurocyamine; Taurocholate; 2-Hydroxyethanesulfonate; 5-L-Glutamyl-taurine; Aminoacetaldehyde; Sulfoacetate; Sulfoacetyl-CoA

## Drugs
- Acivicin (USAN/INN)

## Related pathways
- Cysteine and methionine metabolism; Glutathione metabolism; Pyruvate metabolism; Sulfur metabolism

## References
- Cook AM and Denger K. Dissimilation of the C2 sulfonates. Arch Microbiol 179:1-6 (2002) doi:10.1007/s00203-002-0497-0
- Laue H and Cook AM. Biochemical and molecular characterization of taurine:pyruvate aminotransferase from the anaerobe Bilophila wadsworthia. Eur J Biochem 267:6841-8 (2000) doi:10.1046/j.1432-1033.2000.01782.x
- Ruff J et al. Sulphoacetaldehyde acetyltransferase yields acetyl phosphate: purification from Alcaligenes defragrans and gene clusters in taurine degradation. Biochem J 369:275-85 (2003) doi:10.1042/BJ20021455
- Bruggemann C et al. Enzymes and genes of taurine and isethionate dissimilation in Paracoccus denitrificans. Microbiology 150:805-16 (2004) doi:10.1099/mic.0.26795-0
- Denger K et al. Sulfoacetate generated by Rhodopseudomonas palustris from taurine. Arch Microbiol 182:254-8 (2004) doi:10.1007/s00203-004-0678-0
- Denger K et al. Rhodococcus opacus expresses the xsc gene to utilize taurine as a carbon source or as a nitrogen source but not as a sulfur source. Microbiology 150:1859-67 (2004) doi:10.1099/mic.0.27077-0
- Styp von Rekowski K et al. Isethionate as a product from taurine during nitrogen-limited growth of Klebsiella oxytoca TauN1. Arch Microbiol 183:325-30 (2005) doi:10.1007/s00203-005-0776-7
- Jacobsen JG and Smith LH. Biochemistry and physiology of taurine and taurine derivatives. Physiol Rev 48:424-511 (1968) PMID:4297098
